TFAP2A
Organism: Homo sapiens

Complexes listed under this subunit:
TFAP2A x2 [PDB; PDB:8j0r, PDB:8j0l, PDB:8j0k]